Relations of Homo sapiens WDFY3-AS2 in Comparative Toxicogenomics Database, through Pathway Commons
This database curates links between chemicals and genes. Its gene-to-gene pairs are inferred by rule, often only because both genes are linked to the same chemical, so the cited papers may not show a direct effect.

WDFY3-AS2 has its expression controlled by INS [PMID 28628672]; NOG [PMID 27188386].
WDFY3-AS2 is affected by (+)-catechin [PMID 24763279]; 3-isobutyl-1-methyl-7H-xanthine [PMID 28628672]; acrylamide [PMID 32763439]; bisphenol A [PMID 28628672]; dexamethasone [PMID 28628672]; dorsomorphin [PMID 27188386]; entinostat [PMID 26272509, 27188386]; indometacin [PMID 28628672]; methylmercury chloride [PMID 28001369]; nickel atom [PMID 24768652, 25583101]; phenylmercury acetate [PMID 26272509, 27188386]; trichostatin A [PMID 26272509]; valproic acid [PMID 23179753, 24383497, 24935251, 26272509, 27188386, 28001369 and 1 more].